Disease: Carnitine-acylcarnitine translocase deficiency
KEGG disease H01983
Category: Inherited metabolic disorder

Carnitine-acylcarnitine translocase (CACT) is located in the inner mitochondrial membrane and operates a carnitine-acylcarnitine exchange across this membrane. It is one of the key enzymes for transporting long-chain fatty acids into mitochondria. CACT deficiency is clinically characterized by life-threatening non-ketotic hypoglycemia and rhabdomyolysis.

Genes
SLC25A20 (solute carrier family 25 member 20)

Networks
beta-Oxidation in mitochondria (nt06020)

Parent group
Disorders of mitochondrial fatty-acid oxidation
Secondary hyperammonemia
Mitochondrial disease
Disorders of carnitine transport and the carnitine cycle

Classification
Human diseases in ICD-11 classification > 05 Endocrine, nutritional or metabolic diseases > Metabolic disorders > Inborn errors of metabolism > 5C52  Inborn errors of lipid metabolism
Pathway-based classification of diseases > Lipid/glycolipid metabolism > nt06020  beta-Oxidation in mitochondria

Cross-references
ICD-11: 5C52.00
MeSH: C562812
OMIM: 212138

References
Fukushima T et al. Three novel mutations in the carnitine-acylcarnitine translocase (CACT) gene in patients with CACT deficiency and in healthy individuals. J Hum Genet 58:788-93 (2013) doi:10.1038/jhg.2013.103
Longo N et al. Disorders of carnitine transport and the carnitine cycle. Am J Med Genet C Semin Med Genet 142C:77-85 (2006) doi:10.1002/ajmg.c.30087
